References for The Coumarin bis-Urea HCl Symporter (CbU-HClS) Family (TC 2.B.76)

Fares, M., X. Wu, D.A. McNaughton, A.M. Gilchrist, W. Lewis, P.A. Keller, A. Arias-Betancur, P. Fontova, R. Pérez-Tomás, and P.A. Gale. (2023). A potent fluorescent transmembrane HCl transporter perturbs cellular pH and promotes cancer cell death. Org Biomol Chem. [Epub: Ahead of Print]